# INCENP
Organism: Homo sapiens

Complexes listed under this subunit:
1. INCENP x2, AURKC x2 [PDB, hu.MAP3; PDB:9esa, PDB:6gr8, PDB:6gr9]
2. Chromosomal passenger complex CPC (INCENP, CDCA8, BIRC5): BIRC5 x2, CDCA8 x2, INCENP x2 [CORUM, Compleat, PDB, hu.MAP3; PMID 16571674; PDB:2qfa, PDB:6yie]